Reaction: 9-carboxy-3-oxononanoyl-coa + CoA = acetyl-CoA + 7-carboxyheptanoyl-coa
Not balanced or not checked.
Compounds:
- 9-carboxy-3-oxononanoyl-coa (MNXM10470; seedM:cpd16606)
- CoA (MNXM727276; chebi:57287), C21H32N7O16P3S, charge -4, SMILES CC(C)(COP(=O)([O-])OP(=O)([O-])OC[C@H]1O[C@@H](N2C=NC3=C2N=CN=C3N)[C@H](O)[C@@H]1OP(=O)([O-])[O-])[C@@H](O)C(=O)NCCC(=O)NCCS
- acetyl-CoA (MNXM1104266; chebi:57288), C23H34N7O17P3S, charge -4, SMILES CC(=O)SCCNC(=O)CCNC(=O)[C@H](O)C(C)(C)COP(=O)([O-])OP(=O)([O-])OC[C@H]1O[C@@H](N2C=NC3=C2N=CN=C3N)[C@H](O)[C@@H]1OP(=O)([O-])[O-]
- 7-carboxyheptanoyl-coa (MNXM8207; seedM:cpd16652)

The same reaction in each source database:
- ModelSEED: CoA + 9-carboxy-3-oxononanoyl-coa = Acetyl-CoA + 7-carboxyheptanoyl-coa

Names: dicarboxylate 3oxoacyl-coa thiolase (c10:0); C10:0-CARBOXY3OXOCOA-THIOLASE-RXN

Source identifiers: ModelSEED rxn12252
MetaNetX MNXR136840
